VEGFC
Organism: Homo sapiens
Protein name: Vascular endothelial growth factor C

Ligands in cell-cell communication lists:
- FLT4 (Vascular endothelial growth factor receptor 3): listed by HPMR (via LIANA); most lists have ligand and receptor the other way round